ATP:1D-myo-inositol-1,4,5-trisphosphate 3,6-phosphotransferase
KEGG reaction R10065

Equation:
2 ATP + D-myo-Inositol 1,4,5-trisphosphate <=> 2 ADP + 1D-myo-Inositol 1,3,4,5,6-pentakisphosphate

Compounds:
  ATP (C00002, C10H16N5O13P3)
  ADP (C00008, C10H15N5O10P2)
  D-myo-Inositol 1,4,5-trisphosphate (C01245, C6H15O15P3)
  1D-myo-Inositol 1,3,4,5,6-pentakisphosphate (C01284, C6H17O21P5)

Substrate-product pairs:
  ATP / ADP (RC00002)
  D-myo-Inositol 1,4,5-trisphosphate / 1D-myo-Inositol 1,3,4,5,6-pentakisphosphate (RC01938)

Enzymes:
  inositol-polyphosphate multikinase (EC 2.7.1.151)

Orthologs:
  inositol-polyphosphate multikinase (IPMK, IPK2, K00915): human IPMK; budding yeast ARG82; Arabidopsis IPK2a, IPK2BETA

Cross-references:
  RHEA: 32362
